Organism: Homo sapiens

Receptors in cell-cell communication lists:
TMEM67 (Meckelin): listed by Baccin 2019 (via LIANA), CellTalkDB, Cellinker (via LIANA), EMBRACE (via LIANA), LIANA consensus, LRdb, NicheNet v2, OmniPath ligrecextra, Ramilowski 2015, connectomeDB2020, iTALK; secreted ligand; literature supported; PMID 21725307
TCTN2 (Tectonic-2): listed by Cellinker (via LIANA), NicheNet v2
TCTN3 (Tectonic-3): listed by Cellinker (via LIANA), NicheNet v2
TMEM216 (Transmembrane protein 216): listed by Cellinker (via LIANA), NicheNet v2
B9D1 (B9 domain-containing protein 1): listed by Cellinker (via LIANA)
CC2D2A (Coiled-coil and C2 domain-containing protein 2A): listed by Cellinker (via LIANA)
CEP290 (Centrosomal protein of 290 kDa): listed by Cellinker (via LIANA)
MKS1 (Tectonic-like complex member MKS1): listed by Cellinker (via LIANA)

Ligand: TCTN1
Protein name: Tectonic-1